Curated chemical-gene interactions, Comparative Toxicogenomics Database
Organism: Gallus gallus

The compound results in increased expression of mRNA:
- IL1B, TLR1, TLR15, TLR2, TLR2A, TLR4, TLR6 (PMID 23405061)
- TNFRSF8 (PMID 19563882)

The compound results in decreased expression of mRNA:
- IFNA3, IFNW1, TLR5 (PMID 23405061)
- RIPK1 (PMID 19563882)

The compound results in increased activity of protein:
- CASP3, CASP8 (PMID 19563882)

Interactions in context:
- [the compound co-treated with 2-Aminopurine] results in decreased expression of IFNA3 mRNA (PMID 23405061)
- [the compound co-treated with alpha-cyano-(3,4-dihydroxy)-N-benzylcinnamide] results in decreased expression of IFNA3 mRNA (PMID 23405061)
- [the compound binds to and results in increased activity of TLR3 protein] which results in increased expression of IFNW1 mRNA (PMID 23405061)
- [the compound co-treated with 2-(4-morpholinyl)-8-phenyl-4H-1-benzopyran-4-one] results in decreased expression of IFNW1 mRNA (PMID 23405061)
- [the compound co-treated with 2-Aminopurine] results in decreased expression of IFNW1 mRNA (PMID 23405061)
- [the compound co-treated with alpha-cyano-(3,4-dihydroxy)-N-benzylcinnamide] results in decreased expression of IFNW1 mRNA (PMID 23405061)
- [the compound co-treated with celastrol] results in decreased expression of IFNW1 mRNA (PMID 23405061)
- [the compound co-treated with 2-(4-morpholinyl)-8-phenyl-4H-1-benzopyran-4-one] results in decreased expression of TLR3 mRNA (PMID 23405061)
- [the compound co-treated with 2-Aminopurine] results in decreased expression of TLR3 mRNA (PMID 23405061)
- [the compound co-treated with SB 203580] results in decreased expression of TLR3 mRNA (PMID 23405061)
- [the compound co-treated with Wortmannin] results in decreased expression of TLR3 mRNA (PMID 23405061)

Compound: Poly I-C (MeSH D011070)
